Salivary Gland Neoplasms
Organism: Homo sapiens
Source: DisGeNet, disease

Members (47):
1. AQP1, ASPM, BCL11A, CCND1, CDH1, CTNNB1, DAPK1, DTL, EFHD1, EN1, ESPL1, FANCA, FAT1, GAS2, GAS6, GINS2, GUCY1A1, HOMER3, IGFBP2, IRX4, ISYNA1, ITGB4, JAG1, KRT15, KRT5, MARCKS, MARK2, MIER2, MLC1, NETO2, PCSK1N, PDZK1, PRKD1, PYGB, RBFOX2, SERPINF1, SLC24A3, SON, SOX11, SOX4, SPEN, ST3GAL4, STAG3L1, TOP2A, VCAN, WNT5B, ZIM2